A mathematical model

Component model_constants
  values: alpha = 0.12, lamda = 12.5
Component membrane
  values: V = -55 millivolt, Cm = 2.5 microF per cm2
  d(V)/dtime = (-1 / (Cm * alpha)) * (i_Ca_T + i_Ca_L + i_Ca_K + i_K + i_Cl)
Component gate_voltage
  V_tilde = (127 * V + 8265) / 105
Component T_type_calcium_current
  values: E_Ca = 80 millivolt, g_Ca_T = 0.51 milliS per cm2
  i_Ca_T = g_Ca_T * m^3 * h * (V - E_Ca)
Component T_type_calcium_current_m_gate
  alpha_m = 0.1 * (50 - V_tilde) / (exp(5 - V_tilde * 0.1) - 1)
  beta_m = 4 * exp((25 - V_tilde) / 18)
  m = alpha_m / (alpha_m + beta_m)
Component T_type_calcium_current_h_gate
  values: h = 0.01
  alpha_h = 0.07 * exp((25 - V_tilde) / 20)
  beta_h = 1 / (1 + exp(5.5 - V_tilde * 0.1))
  d(h)/dtime = (alpha_h * (1 - h) - beta_h * h) / (alpha * lamda)
Component L_type_calcium_current
  values: g_Ca_L = 0.004 milliS per cm2
  i_Ca_L = g_Ca_L * x_Ca * (V - E_Ca)
Component L_type_calcium_current_x_Ca_gate
  values: x_Ca = 0.01, tau_x_Ca = 500 millisecond
  d(x_Ca)/dtime = (1 / (1 + exp(0.15 * (-V_tilde - 50))) - x_Ca) / (alpha * tau_x_Ca)
Component potassium_current
  values: E_K = -75 millivolt, g_K = 0.3 milliS per cm2
  i_K = g_K * n^4 * (V - E_K)
Component potassium_current_n_gate
  values: n = 0.01
  alpha_n = 0.01 * (55 - V_tilde) / (exp((55 - V_tilde) / 10) - 1)
  beta_n = 0.125 * exp((45 - V_tilde) / 80)
  d(n)/dtime = (alpha_n * (1 - n) - beta_n * n) / (alpha * lamda)
Component calcium_activated_potassium_current
  values: Ca = 0.0001 millimolar, g_Ca_K = 0.03 milliS per cm2, rho = 125 per millisecond, K_c = 0.00425 millimolar per millivolt
  i_Ca_K = g_Ca_K * Ca * (V - E_K) / (0.5 + Ca)
  d(Ca)/dtime = rho / alpha * (K_c * x_Ca * (E_Ca - V) - Ca)
Component leak_chloride_current
  values: g_Cl = 0.003 milliS per cm2, E_Cl = -40 millivolt
  i_Cl = g_Cl * (V - E_Cl)

This is Numerical simulation of motility patterns of the small bowel. 1. formulation of a mathematical model (CellML model, repository ModelEngineering/ExplorerSB).

Publication: PMID 10036210

This CellML model represents the smooth muscle cell described in the published paper (equations 20-27). The model runs in both OpenCell and COR and the units are consistent. However the model does not replicate the results in figure 2 of the paper - this is most likely to be due to a lack of a stimulus input. The original paper describes several cell types which are linked together, and a mechanical stimulus which is detected by a neuron (eq. 31). Therefore to get this model to run correctly the other cell models will have to be coded up and linked together. CellML 1.1 is suited for this purpose.
ABSTRACT: A complete mathematical model of the periodic myoelectrical activity of a functional unit of the small intestine is presented. Based on real morphological and electrophysiological data, the model assumes that: the functional unit is an electromyogenic syncytium; the kinetics of L-type Ca2+, T-type Ca2+, Ca2+-activated K+, voltage dependent K+and Cl-channels determine the electrical activity of the functional unit; the enteric nervous system is satisfactorily represented by an efferent cholinergic neuron that provides an excitatory input to the functional unit through receptor-linked L-type Ca2+channels and by an afferent pathway composed of the primary and secondary sensory neurons; the dynamics of propagation of the wave of depolarization along the unmyelinated nerve axons satisfy the Hodgkin-Huxley model; the electrical activity of the neural soma reflects the interaction of N-type Ca2+channels, Ca2+-activated K+and voltage dependent Na+, K+and Cl-channels; the smooth muscle syncytium of the locus is a null-dimensional contractile system. With the proposed model the dynamics of active force generation are determined entirely by the concentration of cytosolic calcium. The model describes: the mechanical excitation of the free nerve endings of the mechanoreceptor of the receptive field of the pathway; the electrical processes of the propagation of excitation along the afferent and efferent neural circuits; the chemical mechanisms of nerve-pulse transmission at the synaptic zones; the slow wave and bursting type electrical activity; cytosolic calcium concentration; the dynamics of active force generation. Numerical simulations have shown that the model can display different electrical patterns and mechanical responses of the locus. The results show good qualitative and quantitative agreement with the results of experiments conducted on the small intestine.
The original paper reference is cited below:
Numerical Simulation of Motility Patterns of the Small Bowel. 1. Formulation of a Mathematical Model, R. N. Miftakhov, G. R. Abdusheva and J. Christensen, 1999, Journal of Theoretical Biology, 197, 89-112. PubMed ID: 10036210